Col6a1 mouse PMID:28043812
GO-CAM causal activity model. Organism: Mus musculus.

Activities:
1. activity of Col6a1 [mutant phenotype: PMID 28043812]
   occurs in: skeletal muscle [PMID 28043812]
   is causally upstream of or within cell death [mutant phenotype: PMID 28043812]

2. activity of Col6a1 [mutant phenotype: PMID 28043812]
   occurs in: progenitor cell [PMID 28043812]
   is causally upstream of or within homeostasis of number of cells [mutant phenotype: PMID 28043812]

3. activity of Col6a1 [mutant phenotype: PMID 28043812]
   occurs in: mesenchymal cell [PMID 28043812]
   is causally upstream of or within homeostasis of number of cells [mutant phenotype: PMID 28043812]

4. activity of Col6a1 [mutant phenotype: PMID 28043812]
   occurs in: skeletal muscle [PMID 28043812]
   is causally upstream of or within homeostasis of number of cells [mutant phenotype: PMID 28043812]

5. activity of Col6a1 [mutant phenotype: PMID 28043812]
   is causally upstream of or within skeletal muscle tissue growth [mutant phenotype: PMID 28043812]

6. activity of Col6a1 [mutant phenotype: PMID 28043812]
   is causally upstream of or within skeletal muscle tissue regeneration [mutant phenotype: PMID 28043812]

7. activity of Col6a1 [mutant phenotype: PMID 28043812]
   is causally upstream of or within insulin-like growth factor receptor signaling pathway [mutant phenotype: PMID 28043812]

8. activity of Col6a1 [mutant phenotype: PMID 28043812]
   is causally upstream of or within muscle cell development [mutant phenotype: PMID 28043812]

9. activity of Col6a1 [mutant phenotype: PMID 28043812]
   is causally upstream of or within response to wounding [mutant phenotype: PMID 28043812]

Gene products: Col6a1